Organism: Escherichia coli O45:K1 (strain S88 / ExPEC)

Sub-pathway: indole and pyruvate from L-tryptophan
Step 1 of 1: Tryptophanase, gene tnaA (ECS88_4131), UniProt B7MGC9, EC 4.1.99.1
  L-tryptophan + H2O = indole + pyruvate + NH4(+) [RHEA:19553]
  Cofactors: pyridoxal 5'-phosphate
  Evidence for the pathway: by sequence model

Pathway: L-tryptophan degradation via pyruvate pathway (amino-acid degradation) in Escherichia coli O45:K1 (strain S88 / ExPEC).
